Tetradecanoylphorbol Acetate (part 3 of 9)
Mus musculus, Comparative Toxicogenomics Database, MeSH D013755

- Go 6976 inhibits the reaction [[Tetradecanoylphorbol Acetate results in increased activity of PRKD1 protein] which affects the localization of HDAC5 protein] (PMID 19124542)
- [Tetradecanoylphorbol Acetate results in increased activity of PRKD1 protein] which affects the localization of HDAC5 protein (PMID 19124542)
- [Tetradecanoylphorbol Acetate co-treated with [Cadmium Chloride results in increased abundance of Cadmium]] affects the expression of HDAC9 mRNA (PMID 31904401)
- [Tetradecanoylphorbol Acetate co-treated with [Cadmium Chloride results in increased abundance of Cadmium]] affects the expression of HEBP2 mRNA (PMID 31904401)
- [Methylcholanthrene co-treated with Tetradecanoylphorbol Acetate] results in decreased expression of HGF mRNA (PMID 23519560)
- [Methylcholanthrene co-treated with Tetradecanoylphorbol Acetate] results in decreased expression of HHIP mRNA (PMID 23519560)
- HMOX1 enhancer affects the reaction [Tetradecanoylphorbol Acetate results in increased expression of HMOX1 mRNA] (PMID 7538129, 7538129)
- Tetradecanoylphorbol Acetate inhibits the reaction [Copper results in increased expression of HMOX1 mRNA] (PMID 18078826)
- Tetradecanoylphorbol Acetate inhibits the reaction [Lead results in increased expression of HMOX1 mRNA] (PMID 18078826)
- Tetradecanoylphorbol Acetate inhibits the reaction [Mercury results in increased expression of HMOX1 mRNA] (PMID 18078826)
- [Methylnitronitrosoguanidine co-treated with Tetradecanoylphorbol Acetate] results in increased expression of HPRT1 mRNA (PMID 19840844)
- [9,10-Dimethyl-1,2-benzanthracene co-treated with Tetradecanoylphorbol Acetate co-treated with mezerein] results in increased expression of HRAS mRNA (PMID 3115617)
- [9,10-Dimethyl-1,2-benzanthracene co-treated with Tetradecanoylphorbol Acetate] results in increased expression of HRAS mRNA (PMID 3115617)
- [9,10-Dimethyl-1,2-benzanthracene co-treated with Tetradecanoylphorbol Acetate] results in increased mutagenesis of HRAS gene (PMID 11241758, 3115617)
- [Benzo(a)pyrene co-treated with Tetradecanoylphorbol Acetate] affects the mutagenesis of HRAS gene (PMID 11765016)
- bicyclol inhibits the reaction [Tetradecanoylphorbol Acetate results in increased expression of HRAS mRNA] (PMID 17106253)
- [Tetradecanoylphorbol Acetate co-treated with 9,10-Dimethyl-1,2-benzanthracene co-treated with geraniol] affects the localization of HRAS protein (PMID 22760862)
- [Tetradecanoylphorbol Acetate co-treated with 9,10-Dimethyl-1,2-benzanthracene] results in increased expression of HRAS protein (PMID 22760862)
- [Zidovudine co-treated with Tetradecanoylphorbol Acetate] results in increased mutagenesis of HRAS gene (PMID 9766437)
- HRH2 protein affects the reaction [Histamine inhibits the reaction [[Tetradecanoylphorbol Acetate co-treated with Ionomycin] results in increased expression of IFNG protein]] (PMID 19277450)
- HRH2 protein affects the reaction [Histamine inhibits the reaction [[Tetradecanoylphorbol Acetate co-treated with Ionomycin] results in increased expression of IL2 protein]] (PMID 19277450)
- HRH2 protein affects the reaction [Histamine inhibits the reaction [[Tetradecanoylphorbol Acetate co-treated with Ionomycin] results in increased expression of IL4 protein]] (PMID 19277450)
- HRH2 protein affects the reaction [Histamine inhibits the reaction [[Tetradecanoylphorbol Acetate co-treated with Ionomycin] results in increased expression of TNF protein]] (PMID 19277450)
- [Tetradecanoylphorbol Acetate co-treated with [Cadmium Chloride results in increased abundance of Cadmium]] affects the expression of HS6ST2 mRNA (PMID 31904401)
- [Methylcholanthrene co-treated with Tetradecanoylphorbol Acetate] results in decreased expression of HSPA1A mRNA (PMID 23519560)
- deoxynivalenol inhibits the reaction [[Tetradecanoylphorbol Acetate co-treated with Ionomycin] results in increased expression of HSPA5 mRNA] (PMID 10652249)
- deoxynivalenol inhibits the reaction [[Tetradecanoylphorbol Acetate co-treated with Ionomycin] results in increased expression of HSPA5 protein] (PMID 10652249)
- [Tetradecanoylphorbol Acetate co-treated with Ionomycin] results in increased expression of HSPA5 mRNA (PMID 10652249)
- [Tetradecanoylphorbol Acetate co-treated with [Cadmium Chloride results in increased abundance of Cadmium]] affects the expression of HSPB1 mRNA (PMID 31904401)
- [Tetradecanoylphorbol Acetate co-treated with [Cadmium Chloride results in increased abundance of Cadmium]] affects the expression of HYI mRNA (PMID 31904401)
- decursin inhibits the reaction [Tetradecanoylphorbol Acetate results in increased expression of ICAM1 protein] (PMID 31351099)
- [Methylnitronitrosoguanidine co-treated with Tetradecanoylphorbol Acetate] results in decreased expression of IER3 mRNA (PMID 19840844)
- [Tetradecanoylphorbol Acetate co-treated with [Cadmium Chloride results in increased abundance of Cadmium]] affects the expression of IFI27L2A mRNA (PMID 31904401)
- [Tetradecanoylphorbol Acetate co-treated with [Cadmium Chloride results in increased abundance of Cadmium]] affects the expression of IFI44 mRNA (PMID 31904401)
- 2-tert-butylhydroquinone inhibits the reaction [[Tetradecanoylphorbol Acetate co-treated with Ionomycin] results in increased expression of IFNG protein] (PMID 30171972)
- 6-methoxyflavone inhibits the reaction [[Tetradecanoylphorbol Acetate co-treated with Ionomycin] results in increased expression of IFNG mRNA] (PMID 25114106)
- [Benzocaine co-treated with Ionomycin co-treated with Tetradecanoylphorbol Acetate] results in decreased expression of IFNG protein (PMID 15588918)
- [Cyclosporine co-treated with Ionomycin co-treated with Tetradecanoylphorbol Acetate] results in decreased expression of IFNG protein (PMID 15588918)
- decursin inhibits the reaction [Tetradecanoylphorbol Acetate results in increased expression of IFNG protein] (PMID 31351099)
- Dimaprit inhibits the reaction [[Tetradecanoylphorbol Acetate co-treated with Ionomycin] results in increased expression of IFNG protein] (PMID 19277450)
- Estradiol affects the reaction [[Tetradecanoylphorbol Acetate co-treated with Ionomycin] results in increased expression of and results in increased secretion of IFNG protein] (PMID 16716911)
- Famotidine inhibits the reaction [Dimaprit inhibits the reaction [[Tetradecanoylphorbol Acetate co-treated with Ionomycin] results in increased expression of IFNG protein]] (PMID 19277450)
- Histamine inhibits the reaction [[Tetradecanoylphorbol Acetate co-treated with Ionomycin] results in increased expression of IFNG mRNA] (PMID 19277450)
- Histamine inhibits the reaction [[Tetradecanoylphorbol Acetate co-treated with Ionomycin] results in increased expression of IFNG protein] (PMID 19277450)
- [Ionomycin co-treated with Tetradecanoylphorbol Acetate] results in increased expression of IFNG protein (PMID 22077062)
- lactacystin inhibits the reaction [[Tetradecanoylphorbol Acetate co-treated with Ionomycin] results in increased expression of IFNG mRNA] (PMID 22398747)
- [Mercuric Chloride co-treated with Ionomycin co-treated with Tetradecanoylphorbol Acetate] results in decreased expression of IFNG protein (PMID 15588918)
- [Pentamidine co-treated with Ionomycin co-treated with Tetradecanoylphorbol Acetate] results in decreased expression of IFNG protein (PMID 15588918)
- [PSMB8 protein co-treated with PSMB10 protein] affects the reaction [[Tetradecanoylphorbol Acetate co-treated with Ionomycin] results in increased expression of IFNG mRNA] (PMID 22398747)
- Resveratrol affects the reaction [[Tetradecanoylphorbol Acetate co-treated with Ionomycin] results in increased expression of and results in increased secretion of IFNG protein] (PMID 16716911)
- tamibarotene inhibits the reaction [[Ionomycin co-treated with Tetradecanoylphorbol Acetate] results in increased expression of IFNG protein] (PMID 22077062)
- [tetrachloroplatinate co-treated with Ionomycin co-treated with Tetradecanoylphorbol Acetate] results in decreased expression of IFNG protein (PMID 15588918)
- [Tetradecanoylphorbol Acetate co-treated with Ionomycin] results in increased expression of and results in increased secretion of IFNG protein (PMID 16716911)
- [Tetradecanoylphorbol Acetate co-treated with Ionomycin] results in increased expression of IFNG mRNA (PMID 19277450, 22398747, 25114106)
- [Tetradecanoylphorbol Acetate co-treated with Ionomycin] results in increased expression of IFNG protein (PMID 19277450, 30171972)
- Tetradecanoylphorbol Acetate promotes the reaction [[TNF protein co-treated with IFNG protein co-treated with IL1B protein] results in increased abundance of Dinoprostone] (PMID 14623498)
- [Thalidomide co-treated with Ionomycin co-treated with Tetradecanoylphorbol Acetate] results in decreased expression of IFNG protein (PMID 15588918)
- IGF1 protein results in increased susceptibility to [9,10-Dimethyl-1,2-benzanthracene co-treated with Tetradecanoylphorbol Acetate] (PMID 10365914)
- [sodium arsenite co-treated with Tetradecanoylphorbol Acetate] results in decreased expression of IGF1 mRNA (PMID 16368122)
- [Tetradecanoylphorbol Acetate co-treated with [Cadmium Chloride results in increased abundance of Cadmium]] affects the expression of IGF1 mRNA (PMID 31904401)
- corosolic acid analog inhibits the reaction [Tetradecanoylphorbol Acetate results in increased phosphorylation of IGF1R protein] (PMID 26513295)
- maslinic acid inhibits the reaction [Tetradecanoylphorbol Acetate results in increased phosphorylation of IGF1R protein] (PMID 26513295)
- [Tetradecanoylphorbol Acetate co-treated with 9,10-Dimethyl-1,2-benzanthracene] promotes the reaction [Arsenic results in increased expression of IGF2R mRNA] (PMID 38299738)
- [Tetradecanoylphorbol Acetate co-treated with 9,10-Dimethyl-1,2-benzanthracene] results in increased expression of IGF2R mRNA (PMID 38299738)
- [sodium arsenite co-treated with Tetradecanoylphorbol Acetate] results in increased expression of IGFBP1 mRNA (PMID 16368122)
- [sodium arsenite co-treated with Tetradecanoylphorbol Acetate] results in increased expression of IGFBP3 mRNA (PMID 16368122)
- 3-(4-methylphenylsulfonyl)-2-propenenitrile inhibits the reaction [Tetradecanoylphorbol Acetate results in increased activity of IKBKB protein] (PMID 16474181)
- Resveratrol inhibits the reaction [Tetradecanoylphorbol Acetate results in increased activity of IKBKB protein] (PMID 16474181)
- decursin inhibits the reaction [Tetradecanoylphorbol Acetate results in increased expression of IKBKG protein] (PMID 31351099)
- 6-methoxyflavone inhibits the reaction [[Tetradecanoylphorbol Acetate co-treated with Ionomycin] results in increased expression of IL10 mRNA] (PMID 25114106)
- 6-methoxyflavone inhibits the reaction [[Tetradecanoylphorbol Acetate co-treated with Ionomycin] results in increased expression of IL10 protein] (PMID 25114106)
- [Benzocaine co-treated with Ionomycin co-treated with Tetradecanoylphorbol Acetate] results in decreased expression of IL10 protein (PMID 15588918)
- [Cyclosporine co-treated with Ionomycin co-treated with Tetradecanoylphorbol Acetate] results in decreased expression of IL10 protein (PMID 15588918)
- Genistein affects the reaction [[Tetradecanoylphorbol Acetate co-treated with Ionomycin] results in increased expression of and results in increased secretion of IL10 protein] (PMID 16716911)
- [Pentamidine co-treated with Ionomycin co-treated with Tetradecanoylphorbol Acetate] results in decreased expression of IL10 protein (PMID 15588918)
- [PSMB8 protein co-treated with PSMB10 protein] affects the reaction [[Tetradecanoylphorbol Acetate co-treated with Ionomycin] results in increased expression of IL10 mRNA] (PMID 22398747)
- SGA 360 inhibits the reaction [Tetradecanoylphorbol Acetate results in increased expression of IL10 mRNA] (PMID 20423157)
- [Silicon Dioxide co-treated with Tetradecanoylphorbol Acetate co-treated with Ionomycin] results in decreased secretion of IL10 protein (PMID 38380914)
- [Sirolimus co-treated with Ionomycin co-treated with Tetradecanoylphorbol Acetate] results in decreased expression of IL10 protein (PMID 15588918)
- [Tetradecanoylphorbol Acetate co-treated with Ionomycin] results in increased expression of and results in increased secretion of IL10 protein (PMID 16716911)
- [Tetradecanoylphorbol Acetate co-treated with Ionomycin] results in increased expression of IL10 mRNA (PMID 19277450, 22398747, 25114106)
- [Tetradecanoylphorbol Acetate co-treated with Ionomycin] results in increased expression of IL10 protein (PMID 19277450, 25114106)
- IL12A results in decreased susceptibility to [9,10-Dimethyl-1,2-benzanthracene co-treated with Tetradecanoylphorbol Acetate] (PMID 22359662)
- 6-methoxyflavone inhibits the reaction [[Tetradecanoylphorbol Acetate co-treated with Ionomycin] results in increased expression of IL13 mRNA] (PMID 25114106)
- lactacystin inhibits the reaction [[Tetradecanoylphorbol Acetate co-treated with Ionomycin] results in increased expression of IL13 mRNA] (PMID 22398747)
- [Tetradecanoylphorbol Acetate co-treated with Ionomycin] results in increased expression of IL13 mRNA (PMID 22398747, 25114106)
- 1,1,1,3,3,3-hexafluoro-2-(2-fluoro-4'-((4-(pyridin-4-ylmethyl)piperazin-1-yl)methyl)-(1,1'-biphenyl)-4-yl)propan-2-ol inhibits the reaction [[Tetradecanoylphorbol Acetate co-treated with Ionomycin] results in increased expression of IL17A mRNA] (PMID 22292739)
- 1,1,1,3,3,3-hexafluoro-2-(2-fluoro-4'-((4-(pyridin-4-ylmethyl)piperazin-1-yl)methyl)-(1,1'-biphenyl)-4-yl)propan-2-ol inhibits the reaction [[Tetradecanoylphorbol Acetate co-treated with Ionomycin] results in increased expression of IL17A protein] (PMID 22292739)
- biochanin A promotes the reaction [[Tetradecanoylphorbol Acetate co-treated with Ionomycin] results in increased expression of IL17A mRNA] (PMID 25583575)
- corosolic acid analog inhibits the reaction [Tetradecanoylphorbol Acetate results in increased expression of IL17A mRNA] (PMID 26513295)
- corosolic acid inhibits the reaction [Tetradecanoylphorbol Acetate results in increased expression of IL17A mRNA] (PMID 26513295)
- daidzein promotes the reaction [[Tetradecanoylphorbol Acetate co-treated with Ionomycin] results in increased expression of IL17A mRNA] (PMID 25583575)
- Digoxin inhibits the reaction [[Tetradecanoylphorbol Acetate co-treated with Ionomycin] results in increased expression of IL17A mRNA] (PMID 22292739)
- Digoxin inhibits the reaction [[Tetradecanoylphorbol Acetate co-treated with Ionomycin] results in increased expression of IL17A protein] (PMID 22292739)
- enilconazole inhibits the reaction [[Tetradecanoylphorbol Acetate co-treated with Ionomycin] results in increased expression of IL17A mRNA] (PMID 22289359)
- formononetin promotes the reaction [[Tetradecanoylphorbol Acetate co-treated with Ionomycin] results in increased expression of IL17A mRNA] (PMID 25583575)
- Genistein promotes the reaction [[Tetradecanoylphorbol Acetate co-treated with Ionomycin] results in increased expression of IL17A mRNA] (PMID 25583575)
- hexaconazole inhibits the reaction [[Tetradecanoylphorbol Acetate co-treated with Ionomycin] results in increased expression of IL17A mRNA] (PMID 22289359)
- maslinic acid inhibits the reaction [Tetradecanoylphorbol Acetate results in increased expression of IL17A mRNA] (PMID 26513295)
- T0901317 inhibits the reaction [[Tetradecanoylphorbol Acetate co-treated with Ionomycin] results in increased expression of IL17A mRNA] (PMID 22289359, 25583575)
- tetraconazole inhibits the reaction [[Tetradecanoylphorbol Acetate co-treated with Ionomycin] results in increased expression of IL17A mRNA] (PMID 22289359)
- [Tetradecanoylphorbol Acetate co-treated with Ionomycin] results in increased expression of and results in increased secretion of IL17A protein (PMID 31001353)
- [Tetradecanoylphorbol Acetate co-treated with Ionomycin] results in increased expression of IL17A mRNA (PMID 22289359, 22292739, 25583575)
- [Tetradecanoylphorbol Acetate co-treated with Ionomycin] results in increased expression of IL17A protein (PMID 22292739)
- triflumizol inhibits the reaction [[Tetradecanoylphorbol Acetate co-treated with Ionomycin] results in increased expression of IL17A mRNA] (PMID 22289359)
- yakuchinone-A inhibits the reaction [[Tetradecanoylphorbol Acetate co-treated with Ionomycin] results in increased expression of and results in increased secretion of IL17A protein] (PMID 31001353)
- IL17RA gene mutant form inhibits the reaction [Tetradecanoylphorbol Acetate results in increased expression of PTGS2 protein] (PMID 22359662)
- IL17RA gene mutant form inhibits the reaction [[Tetradecanoylphorbol Acetate results in increased expression of PTGS2 protein] which results in increased abundance of Dinoprostone] (PMID 22359662)
- IL17RA gene mutant form inhibits the reaction [Tetradecanoylphorbol Acetate results in increased expression of S100A8 mRNA] (PMID 22359662)
- IL17RA gene mutant form inhibits the reaction [Tetradecanoylphorbol Acetate results in increased expression of S100A9 mRNA] (PMID 22359662)
- IL17RA gene mutant form inhibits the reaction [Tetradecanoylphorbol Acetate results in increased expression of S100A9 protein] (PMID 22359662)
- IL17RA gene mutant form results in decreased susceptibility to Tetradecanoylphorbol Acetate (PMID 22359662)
- [IL17RA gene mutant form results in decreased susceptibility to Tetradecanoylphorbol Acetate] which results in decreased expression of IL1B protein (PMID 22359662)
- [IL17RA gene mutant form results in decreased susceptibility to Tetradecanoylphorbol Acetate] which results in decreased expression of TNF protein (PMID 22359662)
- IL17RA results in increased susceptibility to [9,10-Dimethyl-1,2-benzanthracene co-treated with Tetradecanoylphorbol Acetate] (PMID 22359662)
- 5,8,11,14-Eicosatetraynoic Acid inhibits the reaction [Tetradecanoylphorbol Acetate results in increased expression of IL1A mRNA] (PMID 8435107)
- Butylated Hydroxytoluene inhibits the reaction [Tetradecanoylphorbol Acetate results in increased expression of IL1A mRNA] (PMID 8435107)
- Clofibrate inhibits the reaction [Tetradecanoylphorbol Acetate results in increased expression of IL1A protein] (PMID 11851881)
- diacerein inhibits the reaction [[sodium arsenite co-treated with 9,10-Dimethyl-1,2-benzanthracene co-treated with Tetradecanoylphorbol Acetate] results in increased expression of IL1A protein] (PMID 35364107)
- epicatechin gallate inhibits the reaction [Tetradecanoylphorbol Acetate results in increased expression of IL1A mRNA] (PMID 7665919)
- epigallocatechin gallate inhibits the reaction [Tetradecanoylphorbol Acetate results in increased expression of IL1A mRNA] (PMID 7665919)
- Fluocinolone Acetonide inhibits the reaction [Tetradecanoylphorbol Acetate results in increased expression of IL1A mRNA] (PMID 8435107)
- Plant Extracts inhibits the reaction [Tetradecanoylphorbol Acetate results in increased expression of IL1A mRNA] (PMID 7665919)
- Quinacrine inhibits the reaction [Tetradecanoylphorbol Acetate results in increased expression of IL1A mRNA] (PMID 8435107)
- [sodium arsenite co-treated with 9,10-Dimethyl-1,2-benzanthracene co-treated with Tetradecanoylphorbol Acetate] results in increased expression of IL1A protein (PMID 35364107)
- Tretinoin inhibits the reaction [Tetradecanoylphorbol Acetate results in increased expression of IL1A mRNA] (PMID 8435107)
- decursin inhibits the reaction [Tetradecanoylphorbol Acetate results in increased expression of IL1B protein] (PMID 31351099)
- Dexamethasone inhibits the reaction [Tetradecanoylphorbol Acetate results in increased expression of IL1B protein] (PMID 29458014)
- [Genistein co-treated with daidzein] inhibits the reaction [Tetradecanoylphorbol Acetate results in increased expression of IL1B protein] (PMID 22981962)
- geraniol inhibits the reaction [Tetradecanoylphorbol Acetate results in increased expression of IL1B protein] (PMID 23399806)
- ginsenoside Re metabolite inhibits the reaction [Tetradecanoylphorbol Acetate results in increased expression of IL1B mRNA] (PMID 16557482)
- ginsenoside Rh1 inhibits the reaction [Tetradecanoylphorbol Acetate results in increased expression of IL1B mRNA] (PMID 16557482)
- SGA 360 inhibits the reaction [Tetradecanoylphorbol Acetate results in increased expression of IL1B mRNA] (PMID 20423157)
- 2-amino-1-methyl-6-phenylimidazo(4,5-b)pyridine inhibits the reaction [Tetradecanoylphorbol Acetate results in increased expression of IL2 mRNA] (PMID 16168555)
- 2-amino-1-methyl-6-phenylimidazo(4,5-b)pyridine inhibits the reaction [Tetradecanoylphorbol Acetate results in increased secretion of IL2 protein] (PMID 16168555)
- [9,10-Dimethyl-1,2-benzanthracene co-treated with Tetradecanoylphorbol Acetate] affects the expression of IL2 protein (PMID 25770929)
- anethole inhibits the reaction [[Tetradecanoylphorbol Acetate co-treated with Ionomycin] results in increased expression of IL2 mRNA] (PMID 16531003)
- anethole inhibits the reaction [[Tetradecanoylphorbol Acetate co-treated with Ionomycin] results in increased secretion of IL2 protein] (PMID 16531003)
- [Benzocaine co-treated with Ionomycin co-treated with Tetradecanoylphorbol Acetate] results in decreased expression of IL2 protein (PMID 15588918)
- [bis(tri-n-butyltin)oxide co-treated with Ionomycin co-treated with Tetradecanoylphorbol Acetate] results in decreased expression of IL2 protein (PMID 15588918)
- Cannabinol inhibits the reaction [[Ionomycin co-treated with Tetradecanoylphorbol Acetate] results in increased expression of IL2 mRNA] (PMID 8662742)
- Cannabinol inhibits the reaction [[Ionomycin co-treated with Tetradecanoylphorbol Acetate] results in increased secretion of IL2 protein] (PMID 8662742)
- Cannabinol promotes the reaction [Tetradecanoylphorbol Acetate results in increased expression of IL2 mRNA] (PMID 11809870)
- Cannabinol promotes the reaction [Tetradecanoylphorbol Acetate results in increased secretion of IL2 protein] (PMID 11809870)
- [Cyclosporine co-treated with Ionomycin co-treated with Tetradecanoylphorbol Acetate] results in decreased expression of IL2 protein (PMID 15588918)
- deoxynivalenol promotes the reaction [[Tetradecanoylphorbol Acetate co-treated with Ionomycin] results in increased expression of IL2 mRNA] (PMID 8658534, 9439728)
- deoxynivalenol promotes the reaction [[Tetradecanoylphorbol Acetate co-treated with Ionomycin] results in increased expression of IL2 protein] (PMID 8658534, 9439728)
- di-2-pyridylketone-4,4-dimethyl-3-thiosemicarbazone inhibits the reaction [[Tetradecanoylphorbol Acetate co-treated with Ionomycin co-treated with IL2 protein] results in increased expression of IL2RA protein] (PMID 23134680)
- Dimaprit inhibits the reaction [[Tetradecanoylphorbol Acetate co-treated with Ionomycin] results in increased expression of IL2 protein] (PMID 19277450)
- Dronabinol inhibits the reaction [[Ionomycin co-treated with Tetradecanoylphorbol Acetate] results in increased expression of IL2 mRNA] (PMID 8662742)
- Dronabinol inhibits the reaction [[Ionomycin co-treated with Tetradecanoylphorbol Acetate] results in increased secretion of IL2 protein] (PMID 8662742)
- Dronabinol promotes the reaction [Tetradecanoylphorbol Acetate results in increased secretion of IL2 protein] (PMID 11809870)
- Famotidine inhibits the reaction [Dimaprit inhibits the reaction [[Tetradecanoylphorbol Acetate co-treated with Ionomycin] results in increased expression of IL2 protein]] (PMID 19277450)
- Histamine inhibits the reaction [[Tetradecanoylphorbol Acetate co-treated with Ionomycin] results in increased expression of IL2 protein] (PMID 19277450)
- [Ionomycin co-treated with Tetradecanoylphorbol Acetate] results in increased expression of IL2 mRNA (PMID 8662742)
- [Ionomycin co-treated with Tetradecanoylphorbol Acetate] results in increased secretion of IL2 protein (PMID 8662742)
- isoeugenol inhibits the reaction [[Tetradecanoylphorbol Acetate co-treated with Ionomycin] results in increased expression of IL2 mRNA] (PMID 17630204)
- isoeugenol inhibits the reaction [[Tetradecanoylphorbol Acetate co-treated with Ionomycin] results in increased secretion of IL2 protein] (PMID 17630204)
- KN 93 inhibits the reaction [Cannabinol promotes the reaction [Tetradecanoylphorbol Acetate results in increased secretion of IL2 protein]] (PMID 11809870)
- lactacystin inhibits the reaction [[Tetradecanoylphorbol Acetate co-treated with Ionomycin] results in increased expression of IL2 mRNA] (PMID 22398747)
- [Pentamidine co-treated with Ionomycin co-treated with Tetradecanoylphorbol Acetate] results in decreased expression of IL2 protein (PMID 15588918)
- PLD2 protein promotes the reaction [[Tetradecanoylphorbol Acetate co-treated with Ionomycin] results in increased expression of IL2 protein] (PMID 18423386)
- Propanil inhibits the reaction [Tetradecanoylphorbol Acetate results in increased expression of IL2 mRNA] (PMID 9925799)
- Propanil inhibits the reaction [Tetradecanoylphorbol Acetate results in increased expression of IL2 protein] (PMID 9925799)
- [Sirolimus co-treated with Ionomycin co-treated with Tetradecanoylphorbol Acetate] results in increased expression of IL2 protein (PMID 15588918)
- [Sodium Dodecyl Sulfate co-treated with Ionomycin co-treated with Tetradecanoylphorbol Acetate] results in decreased expression of IL2 protein (PMID 15588918)
- Tacrolimus affects the reaction [[9,10-Dimethyl-1,2-benzanthracene co-treated with Tetradecanoylphorbol Acetate] affects the expression of IL2 protein] (PMID 25770929)
- [tetrachloroplatinate co-treated with Ionomycin co-treated with Tetradecanoylphorbol Acetate] results in decreased expression of IL2 protein (PMID 15588918)
- [Tetradecanoylphorbol Acetate co-treated with Ionomycin co-treated with IL2 protein] results in increased expression of IL2RA protein (PMID 23134680)
- [Tetradecanoylphorbol Acetate co-treated with Ionomycin] results in increased expression of IL2 mRNA (PMID 16531003, 17630204, 22398747)
- [Tetradecanoylphorbol Acetate co-treated with Ionomycin] results in increased expression of IL2 protein (PMID 18423386, 19277450, 9439728)
- [Tetradecanoylphorbol Acetate co-treated with Ionomycin] results in increased secretion of IL2 protein (PMID 16531003, 17630204)
- [Thalidomide co-treated with Ionomycin co-treated with Tetradecanoylphorbol Acetate] results in decreased expression of IL2 protein (PMID 15588918)
- [Ionomycin co-treated with Tetradecanoylphorbol Acetate] results in increased expression of IL21 protein (PMID 22077062)
- tamibarotene inhibits the reaction [[Ionomycin co-treated with Tetradecanoylphorbol Acetate] results in increased expression of IL21 protein] (PMID 22077062)
- augustic acid inhibits the reaction [Tetradecanoylphorbol Acetate results in increased expression of IL22 mRNA] (PMID 26513295)
- corosolic acid analog inhibits the reaction [Tetradecanoylphorbol Acetate results in increased expression of IL22 mRNA] (PMID 26513295)
